Phosphatidylethanolamine biosynthesis in Escherichia coli (strain 55989 / EAEC)

Class: Phospholipid metabolism

Sub-pathway: phosphatidylethanolamine from CDP-diacylglycerol
Step 2 of 2: Phosphatidylserine decarboxylase proenzyme, gene psd (EC55989_4717), UniProt B7LC21, EC 4.1.1.65
  a 1,2-diacyl-sn-glycero-3-phospho-L-serine + H(+) = a 1,2-diacyl-sn-glycero-3-phosphoethanolamine + CO2 [RHEA:20828]
  Cofactors: pyruvate
  Location: Cell membrane; Peripheral membrane protein
  Evidence for the pathway: by sequence model
